Il23r: innate immunity interactions
Curated in InnateDB. Organism: Mus musculus.

- Il23r interacts with Batf (physical association; Il23r dna). chromatin immunoprecipitation array, T cell, spleen, PMID 22983707
- Il23r interacts with Irf4 (physical association; Il23r dna). chromatin immunoprecipitation array, T cell, spleen, PMID 22983707
- Il23r interacts with Stat3 (physical association; Il23r dna). chromatin immunoprecipitation array, T-helper 17 cell, spleen, PMID 20493732